Urea Cycle in Escherichia coli O157:H7 str. Sakai
Subsystem of iECs_1301, a genome-scale metabolic model of Escherichia coli O157:H7 str. Sakai. It holds 1 reaction and 3 genes.

1. Urease (UREA), EC 3.5.1.5
   H2O + 2 H+ + Urea => CO2 + 2 Ammonium  (cytosol)
   Genes: ECs1323 and ECs1324 and ECs1322
   Rhea 20557, 20560; KEGG R00131; MetaNetX MNXR105153